Curated chemical-gene interactions, Comparative Toxicogenomics Database
Organism: organism not stated

Effects on cell and tissue processes:
- the compound results in increased positive regulation of urine volume, in Urinary Tract (PMID 1706990)
- the compound results in increased renal sodium excretion, in Urinary Tract (PMID 1706990)

Compound: Torsemide (MeSH D000077786)
